Marmesin (cpd06171) in ModelSEED biochemistry

formula C14H14O4, charge 0, mass 246.0; SMILES CC(C)(O)[C@@H]1Cc2cc3ccc(=O)oc3cc2O1; InChIKey FWYSBEAFFPBAQU-LBPRGKRZSA-N

Synonyms: (+)-2,3-dihydro-2-(1-hydroxy-1-methylethyl)-7H-furo[3,2-g][1]benzopyran-7-one; (+)-Marmesin; (+)-marmesin; (2S)-2-(1-hydroxy-1-methylethyl)-2,3-dihydro-7H-furo[3,2-g]chromen-7-one; (7S)-marmesin; (S)-(+)-2,3-dihydro-2-(1-hydroxy-1-methylethyl)-7H-furo[3,2-g][1]benzopyran-7-one; (S)-2,3-dihydro-2-(1-hydroxy-1-methylethyl)-7H-furo[3,2-g][1]benzopyran-7-one; (S)-2-(2-hydroxypropan-2-yl)-2,3-dihydro-7H-furo[3,2-g]chromen-7-one

KEGG C09276; MetaCyc CPD-8191; ChEBI 6695

Formed in:
- NADPH + O2 + H+ + Demethylsuberosin => H2O + NADP + Marmesin (rxn24877)
- O2 + Demethylsuberosin + Reduced flavin <=> H2O + H+ + Marmesin + Flavin (rxn45283, EC 1.14.14.66)
- O2 + Demethylsuberosin + reduced [NADPH--hemoprotein reductase] <=> H2O + H+ + Marmesin + oxidized [NADPH--hemoprotein reductase] (rxn50077)
Consumed in:
- NADPH + O2 + H+ + Marmesin => 2 H2O + NADP + Acetone + Ficusin (rxn11741, EC 1.14.13.102)
- O2 + Marmesin + Reduced flavin <=> 2 H2O + H+ + Acetone + Ficusin + Flavin (rxn46202, EC 1.14.14.141)
- O2 + Marmesin + reduced [NADPH--hemoprotein reductase] <=> 2 H2O + H+ + Acetone + Ficusin + oxidized [NADPH--hemoprotein reductase] (rxn49272)